MNXR144151: 4,4-dimethyl-14alpha-hydroxymethyl-5alpha-cholesta-8-en-3beta-ol 14-dehydrogenase

Reaction: a reduced flavin + O2 + 32-hydroxy-24,25-dihydrolanosterol = an oxidized flavin + 32-oxo-24,25-dihydrolanosterol + 2 H2O
Not balanced or not checked.
Compounds:
- a reduced flavin (MNXM728238; chebi:62787), C12H11N4O2*, charge 0, SMILES [*]N1C2=CC(C)=C(C)C=C2NC2=C1NC(=O)NC2=O
- O2 (MNXM735438; chebi:15379), O2, charge 0, SMILES O=O
- 32-hydroxy-24,25-dihydrolanosterol (MNXM739724; chebi:87057), C30H52O2, charge 0, SMILES CC(C)CCC[C@@H](C)[C@H]1CC[C@@]2(CO)C3=C(CC[C@]12C)[C@@]1(C)CC[C@H](O)C(C)(C)[C@@H]1CC3
- an oxidized flavin (MNXM729100; chebi:60531), C12H8N4O2*, charge -1, SMILES [*]N1C2=CC(C)=C(C)C=C2N=C2C(=O)[N-]C(=O)N=C21
- 32-oxo-24,25-dihydrolanosterol (MNXM739722; chebi:87060), C30H50O2, charge 0, SMILES CC(C)CCC[C@@H](C)[C@H]1CC[C@@]2(C=O)C3=C(CC[C@]12C)[C@@]1(C)CC[C@H](O)C(C)(C)[C@@H]1CC3
- H2O (WATER; mnx:WATER), H2O, charge 0, SMILES [H]O[H]

The same reaction in each source database:
- MetaCyc RXN66-12 (4,4-dimethyl-14alpha-hydroxymethyl-5alpha-cholesta-8-en-3beta-ol 14-dehydrogenase): 4,4-dimethyl-14alpha-hydroxymethyl-5alpha-cholesta-8-en-3beta-ol + dioxygen + a reduced [NADPH-hemoprotein reductase] => 4,4-dimethyl-14alpha-formyl-5alpha-cholesta-8-en-3beta-ol + 2 H2O + an oxidized [NADPH-hemoprotein reductase]
